MNXR192956: reaction in the MetaNetX namespace

Reaction: S-adenosyl-L-homocysteine (MNXM1102167) + (2S)-4-(prop-1-en-1-yl)-2,3-dihydro-1H-pyrrole-2-carboxylate (MNXM1132239) + H(+) (MNXM1) = (2S)-4-ethenyl-2,3-dihydro-1H-pyrrole-2-carboxylate (MNXM1132238) + S-adenosyl-L-methionine (MNXM1363767)
Mass and charge balanced.
Compounds:
- S-adenosyl-L-homocysteine (MNXM1102167; chebi:57856), C14H20N6O5S, charge 0, SMILES NC1=NC=NC2=C1N=CN2[C@@H]1O[C@H](CSCC[C@H]([NH3+])C(=O)[O-])[C@@H](O)[C@H]1O
- (2S)-4-(prop-1-en-1-yl)-2,3-dihydro-1H-pyrrole-2-carboxylate (MNXM1132239; metacycM:CPD-22824), C8H11NO2, charge 0, SMILES C/C=C/C1=C[NH2+][C@H](C(=O)[O-])C1
- H(+) (MNXM1; mnx:PROTON), H, charge 1, SMILES [H+]
- (2S)-4-ethenyl-2,3-dihydro-1H-pyrrole-2-carboxylate (MNXM1132238; metacycM:CPD-22823), C7H9NO2, charge 0, SMILES C=CC1=C[NH2+][C@H](C(=O)[O-])C1
- S-adenosyl-L-methionine (MNXM1363767; chebi:59789), C15H23N6O5S, charge 1, SMILES C[S+](CC[C@H]([NH3+])C(=O)[O-])C[C@H]1O[C@@H](N2C=NC3=C2N=CN=C3N)[C@H](O)[C@@H]1O
EC numbers: 2.1.1

The same reaction in each source database:
- MetaCyc RXN-21205: S-adenosyl-L-methionine + (2S)-4-ethenyl-2,3-dihydro-1H-pyrrole-2-carboxylate => S-adenosyl-L-homocysteine + (2S)-4-(prop-1-en-1-yl)-2,3-dihydro-1H-pyrrole-2-carboxylate + H+
